# 1,2-beta-oligomannan phosphorylase
EC 2.4.1.340
Class: Transferases > Glycosyltransferases > Hexosyltransferases
Systematic name: (1->2)-beta-D-mannan:phosphate beta-D-mannosyl transferase (configuration-inverting)

Reaction
- [(1->2)-beta-D-mannosyl]n + phosphate = [(1->2)-beta-D-mannosyl]n-1 + alpha-D-mannose 1-phosphate

Reactions in KEGG
- 1,2-beta-Oligomannan(n) + Orthophosphate <=> 1,2-beta-Oligomannan(n-1) + D-Mannose 1-phosphate (R11397)

Substrates
- [(1->2)-beta-D-mannosyl]n; phosphate

Products
- [(1->2)-beta-D-mannosyl]n-1; alpha-D-mannose 1-phosphate

Comment
- The enzyme, originally characterized from the thermophilic anaerobic bacterium Thermoanaerobacter sp. X514, catalyses a reversible reaction. In the synthetic direction it produces oligosaccharides with a degree of polymerization (DP) of 3, 4 and 5. The phosphorolysis reaction proceeds to completion, although activity is highest when the substrate has at least three residues. cf. EC 2.4.1.339, beta-1,2-mannobiose phosphorylase.

Orthologs
- beta-1,2-mannobiose phosphorylase / 1,2-beta-oligomannan phosphorylase (K20885)

History
- EC 2.4.1.340 created 2016

References
- Chiku K et al. Discovery of two beta-1,2-mannoside phosphorylases showing different chain-length specificities from Thermoanaerobacter sp. X-514. PLoS One 9:e114882 (2014) PMID:25500577
